SCIRT (Homo sapiens): relations recorded in Comparative Toxicogenomics Database

SCIRT is affected by BKM120 [PMID 36139627]; acrylamide [PMID 32763439]; sotorasib [PMID 36139627]; trametinib [PMID 36139627].